MNXR156322: 2 hydroxy 3 methyl pentanoate exchange

Reaction: 2 hydroxy 3 methyl pentanoate [side 1] = 2 hydroxy 3 methyl pentanoate [side 2]
Mass and charge balanced. Transport between compartments.
Compounds:
- 2 hydroxy 3 methyl pentanoate (MNXM1091698; biggM:2h3mp)

The same reaction in each source database:
- BiGG EX_2h3mp_e (2 hydroxy 3 methyl pentanoate exchange): 2 hydroxy 3 methyl pentanoate [model boundary] = 2 hydroxy 3 methyl pentanoate [extracellular]
